Pathway figure: A Bayesian gene network reveals insight into the JAK-STAT pathway in systemic lupus erythematosus
Paper: A Bayesian gene network reveals insight into the JAK-STAT pathway in systemic lupus erythematosus. Yupeng Li, et al. PLoS One. 2019;14(12):e0225651. PMC6886858, F4
Automatic matches of the figure's words to Homo sapiens gene names (unchecked): CASP1, FAS, IFIH1, PLK1, IRF7, CCL2, CXCL10, STAT1, IRF1, TNFSF10, PML

Caption: The node represents the gene, the edge is the regulatory relationship between two genes, and the color darkness of the edge corresponds to the edge weight, i.e. the number of documents showing the regulatory relationship. The top 12 hub genes are highlighted.
